Organism: Homo sapiens

Regulation collected from pathway and interaction resources:
- FOXP3 (Forkhead box protein P3) regulates transcription of [this gene product] [HTRIdb; PMID 20554955]

Target: PRR29
Identifier: P0C7W0
Protein name: Proline-rich protein 29